Steroid hormone biosynthesis (KEGG pathway)

142 reactions in ModelSEED biochemistry, ordered through shared intermediates.

1. 3-phosphoadenylylsulfate + Estradiol <=> Adenosine 3-5-bisphosphate + H+ + Estradiol-17beta 3-sulfate
  3'-Phosphoadenylylsulfate:17beta-estradiol 3-sulfotransferase, rxn00385; EC 2.8.2.15
2. NAD + 17alpha-Estradiol <=> NADH + H+ + Estrone
  Estradiol-17alpha:NAD+ 17-oxidoreductase, rxn01688; EC 1.1.1.148; dG'0 -1.0 +/- 1.8 kcal/mol (openTECR)
3. 3-phosphoadenylylsulfate + Estrone <=> Adenosine 3-5-bisphosphate + H+ + Estrone 3-sulfate
  3'-Phosphoadenylylsulfate:estrone 3-sulfotransferase, rxn01690; EC 2.8.2.15, 2.8.2.4
4. H2O + Estrone 3-sulfate => Sulfate + H+ + Estrone
  Estrone 3-sulfate sulfohydrolase, rxn02798; EC 3.1.6.1, 3.1.6.2
5. NADH + O2 + H+ + Estrone => H2O + NAD + 2-Hydroxyestrone
  R02354, rxn01694; EC 1.14.14.1
6. S-Adenosyl-L-methionine + 2-Hydroxyestrone <=> S-Adenosyl-homocysteine + H+ + 2-Methoxyestrone
  S-adenosyl-L-methionine:2-Hydroxyestrone O-methyltransferase, rxn03258; EC 2.1.1.6
7. 3-phosphoadenylylsulfate + 2-Methoxyestrone <=> Adenosine 3-5-bisphosphate + H+ + 2-Methoxyestrone 3-sulfate
  3'-Phosphoadenylylsulfate:phenolic-steroid sulfotransferase, rxn00386; EC 2.8.2.15
8. NADP + 17alpha-Estradiol <=> NADPH + H+ + Estrone
  Estradiol-17alpha:NADP+ 16-oxidoreductase, rxn01689; EC 1.1.1.148; dG'0 2.3 +/- 0.3 kcal/mol (eQuilibrator)
9. NADPH + O2 + H+ + Estrone => H2O + NADP + 2-Hydroxyestrone
  R02355, rxn01695; EC 1.14.14.1
10. NAD + Estradiol <=> NADH + H+ + Estrone
  Estradiol-17beta:NAD+ 17-oxidoreductase, rxn01692; EC 1.1.1.51, 1.1.1.62; dG'0 -1.0 +/- 1.8 kcal/mol (openTECR)
11. NADPH + O2 + H+ + Estrone => H2O + NADP + 16alpha-Hydroxyestrone
  R02356, rxn01696; EC 1.14.14.1
12. NAD + Estriol <=> NADH + H+ + 16alpha-Hydroxyestrone
  Estriol:NAD+ 17-oxidoreductase, rxn03200; EC 1.1.1.62; dG'0 2.2 +/- 0.4 kcal/mol (eQuilibrator)
13. NADP + Estriol <=> NADPH + H+ + 16alpha-Hydroxyestrone
  Estriol:NADP+ 17-oxidoreductase, rxn03201; EC 1.1.1.62; dG'0 2.2 +/- 0.4 kcal/mol (eQuilibrator)
14. NADP + Estradiol <=> NADPH + H+ + Estrone
  Estradiol-17beta:NADP+ 17-oxidoreductase, rxn01693; EC 1.1.1.51, 1.1.1.62; dG'0 2.4 +/- 0.4 kcal/mol (eQuilibrator)
15. UDPglucuronate + Estrone => UDP + H+ + Estrone glucuronide
  UDPglucuronate beta-D-glucuronosyltransferase(acceptor-unspecific), rxn01697; EC 2.4.1.17; dG'0 -17.6 +/- 0.6 kcal/mol (eQuilibrator)
16. NAD + Androsterone <=> NADH + H+ + Androstanedione
  Androsterone:NAD+ oxidoreductase, rxn01793; EC 1.1.1.209, 1.1.1.213, 1.1.1.50; dG'0 2.2 +/- 0.4 kcal/mol (eQuilibrator)
17. NADP + Androstanedione <=> NADPH + H+ + Androstenedione
  17beta-hydroxysteroid:NADP+ 17-oxidoreductase, rxn22407; EC 1.3.1.-
18. O2 + Androstenedione + AH2 <=> H2O + Testololactone + A
  Androst-4-ene-3,17-dione,hydrogen-donor:oxygen oxidoreductase (13-hydroxylating, lactonizing), rxn06052; EC 1.14.99.12
19. 5beta-Pregnane-3,20-dione + A <=> Progesterone + AH2
  5beta-Pregnane-3,20-dione:(acceptor) delta4-oxidoreductase, rxn06132; EC 1.3.99.6
20. NADH + H+ + Progesterone <=> NAD + 20alpha-Hydroxyprogesterone
  20alpha-Hydroxy-4-pregnen-3-one:NAD+ 20-oxidoreductase, rxn01582; EC 1.1.1.149
21. NADP + Androsterone <=> NADPH + H+ + Androstanedione
  Androsterone:NADP+ oxidoreductase, rxn01794; EC 1.1.1.209, 1.1.1.213, 1.1.1.50; dG'0 2.2 +/- 0.4 kcal/mol (eQuilibrator)
22. UDPglucuronate + Androsterone <=> UDP + H+ + Androsterone glucuronide
  UDPglucuronate beta-D-glucuronosyltransferase(acceptor-unspecific), rxn01795; EC 2.4.1.17; dG'0 -0.6 +/- 0.6 kcal/mol (eQuilibrator)
23. NADH + O2 + H+ + Estradiol => H2O + NAD + 2-OH-Estradiol
  R03088, rxn02214; EC 1.14.14.1
24. S-Adenosyl-L-methionine + 2-OH-Estradiol <=> S-Adenosyl-homocysteine + H+ + 2-Methoxyestradiol-17beta
  R04764, rxn03260; EC 2.1.1.6
25. 3-phosphoadenylylsulfate + 2-Methoxyestradiol-17beta <=> Adenosine 3-5-bisphosphate + H+ + 2-Methoxyestradiol-17beta 3-sulfate
  3'-Phosphoadenylylsulfate:phenolic-steroid sulfotransferase, rxn00387; EC 2.8.2.15
26. NADPH + O2 + H+ + Estradiol => H2O + NADP + Estriol
  R03089, rxn02215; EC 1.14.14.1
27. UDPglucuronate + Estriol <=> UDP + H+ + 16-Glucuronide-estriol
  UDPglucuronate beta-D-glucuronosyltransferase(acceptor-unspecific), rxn03202; EC 2.4.1.17; dG'0 -0.6 +/- 0.6 kcal/mol (eQuilibrator)
28. NADPH + O2 + H+ + Estradiol => H2O + NADP + 2-OH-Estradiol
  R03090, rxn02216; EC 1.14.14.1
29. UDPglucuronate + Estradiol => UDP + H+ + Estradiol-17beta 3-glucuronide
  UDPglucuronate beta-D-glucuronosyltransferase(acceptor-unspecific), rxn02217; EC 2.4.1.17; dG'0 -17.5 +/- 0.6 kcal/mol (eQuilibrator)
30. NADP + 17alpha,20alpha-Dihydroxypregn-4-en-3-one <=> NADPH + H+ + 17alpha-Hydroxyprogesterone
  17alpha,20alpha-Dihydroxypregn-4-en-3-one:NADP+ 20-oxidoreductase, rxn02384; EC 1.1.1.149; dG'0 6.4 +/- 0.3 kcal/mol (eQuilibrator)
31. 17alpha-Hydroxyprogesterone <=> Acetaldehyde + Androstenedione
  17alpha-Hydroxyprogesterone acetaldehyde-lyase, rxn01341; EC 4.1.2.30; dG'0 -1.0 +/- 0.5 kcal/mol (eQuilibrator)
32. O2 + Androstenedione + Reduced adrenodoxin <=> H2O + 4-Androsten-11beta-ol-3,17-dione + Oxidized adrenodoxin
  Androstenedione,reduced-adrenal-ferredoxin:oxygen oxidoreductase (11-hydroxylating), rxn06229; EC 1.14.15.4
33. NADP + 4-Androsten-11beta-ol-3,17-dione <=> NADPH + H+ + Adrenosterone
  11beta-Hydroxyandrost-4-ene-3,17-dione:NADP+ 11-oxidoreductase, rxn03256; EC 1.1.1.146; dG'0 2.2 +/- 0.4 kcal/mol (eQuilibrator)
34. NAD + Etiocholan-3alpha-ol-17-one <=> NADH + H+ + 5beta-Androstane-3,17-dione
  3alpha-Hydroxy-5beta-androstan-17-one:NAD+ oxidoreductase (B-specific), rxn03000; EC 1.1.1.152, 1.1.1.50; dG'0 2.2 +/- 0.4 kcal/mol (eQuilibrator)
35. NADP + 5beta-Androstane-3,17-dione <=> NADPH + H+ + Androstenedione
  5beta-androstane-3,17-dione:NADP+ 4,5-oxidoreductase, rxn14099; EC 1.3.1.3
36. O2 + Androstenedione + Reduced flavoprotein <=> H2O + 19-Hydroxyandrostenedione + Oxidized flavoprotein
  androstenedione,reduced-flavoprotein:oxygen 19-oxidoreductase, rxn11954; EC 1.14.14.1, 1.14.14.14
37. H2O + Formate + Estrone + Oxidized flavoprotein <=> O2 + 19-Oxoandrostendione + Reduced flavoprotein
  19-oxoandrostenedione,reduced-flavoprotein:oxygen oxidoreductase (aromatizing, formate-forming), rxn11956; EC 1.14.14.1
38. O2 + Testosterone + Reduced flavoprotein <=> H2O + 7alpha-Hydroxytestosterone + Oxidized flavoprotein
  testosterone 7alpha-hydroxylase, rxn06176; EC 1.14.14.1
39. 7alpha-Hydroxytestosterone + A <=> 7alpha-Hydroxyandrostenedione + AH2
  R04760, rxn06779
40. O2 + Progesterone + AH2 <=> H2O + 17alpha-Hydroxyprogesterone + A
  Progesterone,hydrogen-donor:oxygen oxidoreductase (17-alpha-hydroxylating), rxn06128; EC 1.14.99.9
41. Androstanolone + A <=> Testosterone + AH2
  17beta-Hydroxyandrostan-3-one:(acceptor) delta4-oxidoreductase, rxn06174; EC 1.3.99.5
42. NAD + Testosterone <=> NADH + H+ + Androstenedione
  Testosterone:NAD+ 17-oxidoreductase, rxn01336; EC 1.1.1.239, 1.1.1.51, 1.1.1.63; dG'0 -0.4 +/- 1.7 kcal/mol (openTECR)
43. O2 + Androstenedione + Reduced flavoprotein <=> H2O + 7alpha-Hydroxyandrostenedione + Oxidized flavoprotein
  Androstenedione 7alpha-hydroxylase, rxn14289; EC 1.14.14.1
44. H2O + Formate + Estradiol + Oxidized flavoprotein <=> O2 + Reduced flavoprotein + 19-Oxotestosterone
  19-oxotestosterone,reduced-flavoprotein:oxygen oxidoreductase (aromatizing, formate-forming), rxn11975; EC 1.14.14.1
45. O2 + Testosterone + Reduced flavoprotein <=> H2O + 19-Hydroxytestosterone + Oxidized flavoprotein
  testosterone,reduced-flavoprotein:oxygen 19-oxidoreductase, rxn11958; EC 1.14.14.1
46. O2 + 19-Hydroxytestosterone + Reduced flavoprotein <=> 2 H2O + Oxidized flavoprotein + 19-Oxotestosterone
  19-hydroxytestosterone,reduced-flavoprotein:oxygen 19-oxidoreductase, rxn12001; EC 1.14.14.1
47. NADP + Etiocholan-3alpha-ol-17-one <=> NADPH + H+ + 5beta-Androstane-3,17-dione
  3alpha-Hydroxy-5beta-androstan-17-one:NADP+ oxidoreductase (B-specific), rxn03001; EC 1.1.1.50; dG'0 2.2 +/- 0.4 kcal/mol (eQuilibrator)
48. UDPglucuronate + Etiocholan-3alpha-ol-17-one <=> UDP + H+ + Etiocholan-3alpha-ol-17-one 3-glucuronide
  UDPglucuronate beta-D-glucuronosyltransferase(acceptor-unspecific), rxn03024; EC 2.4.1.17; dG'0 -0.6 +/- 0.6 kcal/mol (eQuilibrator)
49. NADH + H+ + 4-Androsten-16alpha-ol-3,17-dione <=> NAD + 16alpha-Hydroxydehydroepiandrosterone
  16alpha-Hydroxyandrost-4-ene-3,17-dione delta5-delat4-isomerase, rxn03198; EC 1.1.1.145, 5.3.3.1; dG'0 -2.2 +/- 0.4 kcal/mol (eQuilibrator)
50. NAD + Cortolone <=> NADH + H+ + Urocortisone
  Cortolone:NAD+ oxidoreductase, rxn03301; EC 1.1.1.53; dG'0 6.4 +/- 0.3 kcal/mol (eQuilibrator)
51. NAD + Urocortisone <=> NADH + H+ + 4,5beta-Dihydrocortisone
  Urocortisone:NAD+ oxidoreductase (B-specific), rxn03299; EC 1.1.1.50; dG'0 2.2 +/- 0.4 kcal/mol (eQuilibrator)
52. NADP + 4,5beta-Dihydrocortisone <=> NADPH + H+ + Cortisone
  17alpha,21-dihydroxy-5beta-pregnane-3,11,20-trione:NADP+ delta4-oxidoreductase, rxn02070; EC 1.3.1.3
53. NAD + Cortisol <=> NADH + H+ + Cortisone
  Cortisol:NAD+ 11-oxidoreductase, rxn02034; EC 1.1.1.-; dG'0 2.2 +/- 0.4 kcal/mol (eQuilibrator)
54. NADP + Cortisol <=> NADPH + H+ + Cortisone
  Cortisol:NADP+ 11-oxidoreductase, rxn02035; EC 1.1.1.-, 1.1.1.146; dG'0 2.2 +/- 0.4 kcal/mol (eQuilibrator)
55. NAD + Cortol <=> NADH + H+ + Urocortisol
  Cortol:NAD+ oxidoreductase, rxn03304; EC 1.1.1.53; dG'0 6.4 +/- 0.3 kcal/mol (eQuilibrator)
56. NAD + Urocortisol <=> NADH + H+ + 5beta-Pregnane-11beta,17alpha,21-triol-3,20-dione
  Urocortisol:NAD+ oxidoreductase (B-specific), rxn03302; EC 1.1.1.50; dG'0 2.2 +/- 0.4 kcal/mol (eQuilibrator)
57. NADP + 5beta-Pregnane-11beta,17alpha,21-triol-3,20-dione <=> NADPH + H+ + Cortisol
  11beta,17alpha,21-Trihydroxy-5beta-pregnane-3,20-dione:NADP+ delta4-oxidoreductase, rxn02039; EC 1.3.1.3
58. NADH + H+ + Cortisol <=> NAD + 11beta,17alpha,21-Trihydroxypregnenolone
  Cortisol delta5-delat4-isomerase, rxn02038; EC 1.1.1.145, 5.3.3.1; dG'0 -2.2 +/- 0.4 kcal/mol (eQuilibrator)
59. NAD + 3alpha,11beta,21-Trihydroxy-20-oxo-5beta-pregnan-18-al <=> NADH + H+ + 11beta,21-Dihydroxy-3,20-oxo-5beta-pregnan-18-al
  3alpha,11beta,21-Trihydroxy-20-oxo-5beta-pregnan-18-al:NAD+ oxidoreductase (B-specific), rxn03305; EC 1.1.1.50; dG'0 2.2 +/- 0.4 kcal/mol (eQuilibrator)
60. NADP + 3alpha,11beta,21-Trihydroxy-20-oxo-5beta-pregnan-18-al <=> NADPH + H+ + 11beta,21-Dihydroxy-3,20-oxo-5beta-pregnan-18-al
  3alpha,11beta,21-Trihydroxy-20-oxo-5beta-pregnan-18-al:NADP+ oxidoreductase (B-specific), rxn03306; EC 1.1.1.50; dG'0 2.2 +/- 0.4 kcal/mol (eQuilibrator)
61. NADPH + H+ + Aldosterone <=> NADP + 11beta,21-Dihydroxy-3,20-oxo-5beta-pregnan-18-al
  11beta,21-Dihydroxy-3,20-oxo-5beta-pregnan-18-al:NADP+ delta4-oxidoreductase, rxn02636; EC 1.3.1.3
62. NAD + Tetrahydrocorticosterone <=> NADH + H+ + 5beta-Pregnane-11beta,21-diol-3,20-dione
  Tetrahydrocorticosterone:NAD+ oxidoreductase (B-specific), rxn03307; EC 1.1.1.50; dG'0 2.2 +/- 0.4 kcal/mol (eQuilibrator)
63. NADP + Tetrahydrocorticosterone <=> NADPH + H+ + 5beta-Pregnane-11beta,21-diol-3,20-dione
  Tetrahydrocorticosterone:NADP+ oxidoreductase (B-specific), rxn03308; EC 1.1.1.50; dG'0 2.2 +/- 0.4 kcal/mol (eQuilibrator)
64. NADP + Tetrahydrocorticosterone <=> NADPH + H+ + 5beta-Pregnane-3alpha,21-diol-11,20-dione
  Tetrahydrocorticosterone:NADP+ 11-oxidoreductase, rxn03310; EC 1.1.1.146; dG'0 2.2 +/- 0.4 kcal/mol (eQuilibrator)
65. NAD + 5beta-Pregnane-3alpha,21-diol-11,20-dione <=> NADH + H+ + 21-Hydroxy-5beta-pregnane-3,11,20-trione
  3alpha,21-Dihydroxy-5beta-pregnane-11,20-dione:NAD+ oxidoreductase (B-specific), rxn03311; EC 1.1.1.50; dG'0 2.2 +/- 0.4 kcal/mol (eQuilibrator)
66. 21-Hydroxy-5beta-pregnane-3,11,20-trione => 2 H+ + 11-Dehydrocorticosterone
  R08994, rxn15895
67. NAD + Corticosterone <=> NADH + H+ + 11-Dehydrocorticosterone
  Corticosterone:NAD+ 11-oxidoreductase, rxn02717; EC 1.1.1.-; dG'0 2.2 +/- 0.4 kcal/mol (eQuilibrator)
68. NADP + Corticosterone <=> NADPH + H+ + 11-Dehydrocorticosterone
  Corticosterone:NADP+ 11-oxidoreductase, rxn02718; EC 1.1.1.146; dG'0 2.2 +/- 0.4 kcal/mol (eQuilibrator)
69. NAD + 3alpha,20alpha,21-Trihydroxy-5beta-pregnane-11-one <=> NADH + H+ + 5beta-Pregnane-3alpha,21-diol-11,20-dione
  3alpha,20alpha,21-Trihydroxy-5beta-pregnane-11-one:NAD+ oxidoreductase, rxn03313; EC 1.1.1.53; dG'0 6.4 +/- 0.3 kcal/mol (eQuilibrator)
70. NADP + 5beta-Pregnane-3alpha,21-diol-11,20-dione <=> NADPH + H+ + 21-Hydroxy-5beta-pregnane-3,11,20-trione
  3alpha,21-Dihydroxy-5beta-pregnane-11,20-dione:NADP+ oxidoreductase (B-specific), rxn03312; EC 1.1.1.50; dG'0 2.2 +/- 0.4 kcal/mol (eQuilibrator)
71. NAD + Diol <=> NADH + H+ + 3alpha-Hydroxy-5beta-pregnane-20-one
  Pregnanediol:NAD+ oxidoreductase, rxn03316; EC 1.1.1.53; dG'0 6.4 +/- 0.3 kcal/mol (eQuilibrator)
72. NAD + 3alpha-Hydroxy-5beta-pregnane-20-one <=> NADH + H+ + 5beta-Pregnane-3,20-dione
  3alpha-Hydroxy-5beta-pregnane-20-one:NAD+ oxidoreductase (B-specific), rxn03314; EC 1.1.1.50; dG'0 2.2 +/- 0.4 kcal/mol (eQuilibrator)
73. NADPH + H+ + Progesterone <=> NADP + 5beta-Pregnane-3,20-dione
  3-Oxo-5beta-steroid:NADP+ delta4-oxidoreductase, rxn01588; EC 1.3.1.-, 1.3.1.3, 1.3.1.M16, 1.3.99.6
74. NADP + 3alpha-Hydroxy-5beta-pregnane-20-one <=> NADPH + H+ + 5beta-Pregnane-3,20-dione
  3alpha-Hydroxy-5beta-pregnane-20-one:NADP+ oxidoreductase (B-specific), rxn03315; EC 1.1.1.50; dG'0 2.2 +/- 0.4 kcal/mol (eQuilibrator)
75. NAD + 11beta-Hydroxytestosterone <=> NADH + H+ + 4-Androsten-11beta-ol-3,17-dione
  11beta,17beta-dihydroxy-4-androsten-3-one:NAD+ 17-oxidoreductase, rxn14007; EC 1.1.1.62; dG'0 2.2 +/- 0.4 kcal/mol (eQuilibrator)
76. 4-Androsten-11beta-ol-3,17-dione => Cortisol
  R08995, rxn15896
77. NADP + Allopregnan-20alpha-ol-3-one <=> NADPH + H+ + 5alpha-Pregnane-3,20-dione
  5alpha-pregnan-20alpha-ol-3-one:NADP+ 20-oxidoreductase, rxn14177; EC 1.1.1.149; dG'0 6.4 +/- 0.3 kcal/mol (eQuilibrator)
78. NADP + 5alpha-Pregnane-3,20-dione <=> NADPH + H+ + Progesterone
  5alpha-pregnane-3,20-dione:NADP+ 5-oxidoreductase, rxn01583; EC 1.3.1.22, 1.3.1.30
79. NADPH + H+ + Progesterone <=> NADP + 20alpha-Hydroxyprogesterone
  20alpha-Hydroxy-4-pregnen-3-one:NADP+ 20-oxidoreductase, rxn01584; EC 1.1.1.149
80. NADP + 11beta-Hydroxytestosterone <=> NADPH + H+ + 4-Androsten-11beta-ol-3,17-dione
  11beta,17beta-dihydroxy-4-androsten-3-one:NADP+ 17-oxidoreductase, rxn14276; EC 1.1.1.62; dG'0 2.2 +/- 0.4 kcal/mol (eQuilibrator)
81. NADP + 5beta-Dihydrotestosterone <=> NADPH + H+ + Testosterone
  5beta-dihydrotestosterone:NADP+ 4,5-oxidoreductase, rxn14291; EC 1.3.1.3
82. NADP + Testosterone <=> NADPH + H+ + Androstenedione
  Testosterone:NADP+ 17-oxidoreductase, rxn01338; EC 1.1.1.51, 1.1.1.64; dG'0 -0.4 +/- 1.5 kcal/mol (dGPredictor)
83. NAD + DHA <=> NADH + H+ + Androstenedione
  3beta-Hydroxyandrost-5-en-17-one:NAD+ 3-oxidoreductase/delta5-delta-4 isomerase, rxn01337; EC 1.1.1.145, 5.3.3.1; dG'0 2.0 +/- 0.3 kcal/mol (eQuilibrator)
84. NADPH + H+ + Allopregnan-20alpha-ol-3-one <=> NADP + Allopregnane-3alpha,20alpha-diol
  5alpha-pregnane-3alpha,20alpha-diol:NADP+ oxidoreductase (A-specific), rxn14375; EC 1.1.1.213; dG'0 -2.2 +/- 0.4 kcal/mol (eQuilibrator)
85. NADP + Allopregnane-3alpha,20alpha-diol <=> NADPH + H+ + 3-alpha-OH DHP
  5alpha-pregnane-3alpha,20alpha-diol:NADP+ 20-oxidoreductase, rxn14179; EC 1.1.1.149; dG'0 6.4 +/- 0.3 kcal/mol (eQuilibrator)
86. NADPH + H+ + 5alpha-Pregnane-3,20-dione <=> NADP + 3-alpha-OH DHP
  3alpha-hydroxy-5alpha-pregnan-20-one:NADP+ 3-oxidoreductase (A-specific), rxn14124; EC 1.1.1.213; dG'0 -2.2 +/- 0.4 kcal/mol (eQuilibrator)
87. NAD + (S)-20-Hydroxypregn-4-en-3-one <=> NADH + H+ + Progesterone
  20alpha-Hydroxy-4-pregnen-3-one:NAD+ 20-oxidoreductase, rxn39328; dG'0 6.4 +/- 0.3 kcal/mol (eQuilibrator)
88. O2 + Progesterone + AH2 <=> H2O + DOC + A
  Progesterone,hydrogen-donor:oxygen oxidoreductase (21-hydroxylating), rxn06130; EC 1.14.99.10
89. O2 + 2 H+ + DOC + Reducedferredoxin <=> H2O + Corticosterone + Oxidizedferredoxin
  11-deoxycorticosterone,reduced ferredoxin:oxygen oxidoreductase (11-hydroxylating), rxn06507; EC 1.14.15.4
90. O2 + Corticosterone + Reduced adrenodoxin <=> H2O + 18-Hydroxycorticosterone + Oxidized adrenodoxin
  Corticosterone,reduced-adrenal-ferredoxin:oxygen oxidoreductase (18-hydroxylating), rxn06351; EC 1.14.15.4, 1.14.15.5
91. O2 + 18-Hydroxycorticosterone + Reduced adrenodoxin <=> 2 H2O + Aldosterone + Oxidized adrenodoxin
  R03263, rxn11980; EC 1.14.15.4, 1.14.15.5
92. Aldosterone <=> Aldosterone hemiacetal
  R08953, rxn15879
93. NADP + (S)-20-Hydroxypregn-4-en-3-one <=> NADPH + H+ + Progesterone
  20alpha-Hydroxy-4-pregnen-3-one:NADP+ 20-oxidoreductase, rxn39329; dG'0 6.4 +/- 0.3 kcal/mol (eQuilibrator)
94. O2 + Progesterone + AH2 <=> H2O + 11alpha-Hydroxyprogesterone + A
  Progesterone,hydrogen-donor:oxygen oxidoreductase (11alpha-hydroxylating), rxn06131; EC 1.14.99.14
95. H2O + 21-Deoxycortisol + A <=> O2 + 11beta-Hydroxyprogesterone + AH2
  Steroid,hydrogen-donor:oxygen oxidoreductase (17-alpha-hydroxylating), rxn06797; EC 1.14.99.9
96. O2 + 21-Deoxycortisol + AH2 <=> H2O + Cortisol + A
  21-Deoxycortisol,hydrogen-donor:oxygen oxidoreductase (21-hydroxylating), rxn06261; EC 1.14.99.10
97. NAD + Pregnenolone <=> NADH + H+ + Progesterone
  Pregnenolone:NAD+ 3-oxidoreductase, rxn01586; EC 1.1.1.145, 5.3.3.1; dG'0 2.2 +/- 0.4 kcal/mol (eQuilibrator)
98. O2 + 2 H+ + Progesterone + Reducedferredoxin <=> H2O + 11beta-Hydroxyprogesterone + Oxidizedferredoxin
  progesterone,reduced ferredoxin:oxygen oxidoreductase (11-hydroxylating), rxn06133; EC 1.14.15.4
99. O2 + 11beta-Hydroxyprogesterone + AH2 <=> H2O + Corticosterone + A
  11beta-Hydroxyprogesterone,hydrogen-donor:oxygen oxidoreductase (21-hydroxylating), rxn06505; EC 1.14.99.10
100. NADH + H+ + Testosterone <=> NAD + Androstenediol
  Testosterone delta5-delat4-isomerase, rxn01809; EC 1.1.1.145, 5.3.3.1; dG'0 -2.4 +/- 0.6 kcal/mol (eQuilibrator)
101. NAD + Androstenediol <=> NADH + H+ + DHA
  Androst-5-ene-3beta,17beta-diol:NAD+ oxidoreductase, rxn02446; EC 1.1.1.51; dG'0 2.2 +/- 0.4 kcal/mol (eQuilibrator)
102. 3-phosphoadenylylsulfate + DHA <=> Adenosine 3-5-bisphosphate + H+ + Dehydroepiandrosterone sulfate
  3'-phosphoadenylylsulfate:alcohol sulfotransferase, rxn02445; EC 2.8.2.2
103. H2O + Dehydroepiandrosterone sulfate => Sulfate + H+ + DHA
  3beta-Hydroxyandrost-5-en-17-one 3-sulfate sulfohydrolase, rxn02444; EC 3.1.6.2
104. NADPH + O2 + H+ + DHA => H2O + NADP + 16alpha-Hydroxydehydroepiandrosterone
  R03408, rxn02448; EC 1.14.14.1
105. UDPglucuronate + Testosterone <=> UDP + H+ + Testosterone glucuronide
  17beta-hydroxysteroid UDP-glucuronosyltransferase, rxn01812; EC 2.4.1.17; dG'0 -0.7 +/- 0.6 kcal/mol (eQuilibrator)
106. NAD + 17alpha-Hydroxypregnenolone <=> NADH + H+ + 17alpha-Hydroxyprogesterone
  17alpha-Hydroxypregnenolone:NAD+ 3-oxidoreductase, rxn02385; EC 1.1.1.145, 5.3.3.1; dG'0 2.2 +/- 0.4 kcal/mol (eQuilibrator)
107. O2 + 17alpha-Hydroxyprogesterone + AH2 <=> H2O + Cortodoxone + A
  17alpha-Hydroxyprogesterone,hydrogen-donor:oxygen oxidoreductase (21-hydroxylating), rxn06361; EC 1.14.99.10
108. NADH + H+ + Cortodoxone <=> NAD + 17alpha,21-Dihydroxypregnenolone
  11-Deoxycortisol delta5-delat4-isomerase, rxn03317; EC 1.1.1.145, 5.3.3.1; dG'0 -2.2 +/- 0.4 kcal/mol (eQuilibrator)
109. O2 + 2 H+ + 17alpha,21-Dihydroxypregnenolone + Reducedferredoxin <=> H2O + 11beta,17alpha,21-Trihydroxypregnenolone + Oxidizedferredoxin
  17alpha,21-dihydroxypregnenolone:oxygen oxidoreductase (11-hydroxylating), rxn12002; EC 1.14.15.4
110. NADP + Androstenediol <=> NADPH + H+ + DHA
  Androst-5-ene-3beta,17beta-diol:NADP+ oxidoreductase, rxn02447; EC 1.1.1.51; dG'0 2.2 +/- 0.4 kcal/mol (eQuilibrator)
111. NADPH + O2 + H+ + DHA => H2O + NADP + 7alpha-OH-DHEA
  3beta-hydroxyandrost-5-en-17-one,NADPH:oxygen oxidoreductase (7alpha-hydroxylating), rxn14327; EC 1.14.13.17
112. NAD + 21-Hydroxypregnenolone <=> NADH + H+ + DOC
  21-Hydroxypregnenolone:NAD+ 3-oxidoreductase, rxn02905; EC 1.1.1.145, 5.3.3.1; dG'0 2.2 +/- 0.4 kcal/mol (eQuilibrator)
113. NADPH + H+ + DOC <=> NADP + Allopregnane-21-ol-3,20-dione
  5alpha-Dihydrodeoxycorticosterone:NADP+ 5-oxidoreductase, rxn14322; EC 1.3.1.30
114. NADPH + H+ + Allopregnane-21-ol-3,20-dione <=> NADP + 5-alpha-THDOC
  3alpha,21-dihydroxy-5alpha-pregnan-20-one:NADP+ 3-oxidoreductase (A-specific), rxn14176; EC 1.1.1.213; dG'0 -2.2 +/- 0.4 kcal/mol (eQuilibrator)
115. UDPglucuronate + 2-Methoxyestrone => UDP + H+ + 2-Methoxyestrone 3-glucuronide
  UDPglucuronate beta-D-glucuronosyltransferase(acceptor-unspecific), rxn03025; EC 2.4.1.17; dG'0 -17.6 +/- 0.5 kcal/mol (eQuilibrator)
116. UDPglucuronate + 2-Methoxyestradiol-17beta => UDP + H+ + 2-Methoxy-estradiol-17beta 3-glucuronide
  UDPglucuronate beta-D-glucuronosyltransferase(acceptor-unspecific), rxn03026; EC 2.4.1.17; dG'0 -17.6 +/- 0.5 kcal/mol (eQuilibrator)
117. NADPH + O2 + H+ + 17alpha-Hydroxypregnenolone => H2O + NADP + 17alpha,21-Dihydroxypregnenolone
  17alpha-Hydroxypregnenolone,hydrogen-donor:oxygen oxidoreductase (21-hydroxylating), rxn03196; EC 1.14.99.10
118. NADPH + H+ + 4,5beta-Dihydrocortisone <=> NADP + Urocortisone
  Urocortisone:NADP+ oxidoreductase (B-specific), rxn03300; EC 1.1.1.50; dG'0 -2.2 +/- 0.4 kcal/mol (eQuilibrator)
119. NADP + Urocortisol <=> NADPH + H+ + 5beta-Pregnane-11beta,17alpha,21-triol-3,20-dione
  Urocortisol:NADP+ oxidoreductase (B-specific), rxn03303; EC 1.1.1.50; dG'0 2.2 +/- 0.4 kcal/mol (eQuilibrator)
120. NADPH + O2 + H+ + 20alpha-Hydroxycholesterol => H2O + NADP + 17alpha,20alpha-Dihydroxycholesterol
  20alpha-Hydroxycholesterol,hydrogen-donor:oxygen oxidoreductase (17-alpha-hydroxylating), rxn03320; EC 1.14.99.9
121. 2 O2 + 4 H+ + 17alpha,20alpha-Dihydroxycholesterol + 4 Reduced adrenodoxin <=> 3 H2O + Isohexanal + 17alpha-Hydroxypregnenolone + 4 Oxidized adrenodoxin
  17alpha,20alpha-Dihydroxycholesterol:oxygen oxidoreductase (side-chain-cleaving), rxn11614; EC 1.14.15.6
122. 17alpha-Hydroxypregnenolone <=> Acetaldehyde + DHA
  17alpha-Hydroxypregnenolone acetaldehyde-lyase, rxn12159; EC 4.1.2.30; dG'0 -0.8 +/- 0.6 kcal/mol (eQuilibrator)
123. O2 + 2 H+ + Cortodoxone + Reducedferredoxin <=> H2O + Cortisol + Oxidizedferredoxin
  steroid,reduced ferredoxin:oxygen oxidoreductase (11-hydroxylating), rxn06262; EC 1.14.15.4
124. O2 + Estradiol + AH2 <=> H2O + 6beta-Hydroxyestradiol-17beta + A
  Estradiol-17beta,hydrogen-donor:oxygen oxidoreductase (6beta-hydroxylating), rxn06310; EC 1.14.99.11
125. O2 + Pregnenolone + AH2 <=> H2O + 17alpha-Hydroxypregnenolone + A
  Pregnenolone,hydrogen-donor:oxygen oxidoreductase (17-alpha-hydroxylating), rxn06482; EC 1.14.99.9
126. O2 + 17alpha-Hydroxypregnenolone + AH2 <=> H2O + Acetate + DHA + A
  17alpha-hydroxypregnenolone,hydrogen-donor:oxygen oxidoreductase (side-chain-cleaving, acetate-formig), rxn12160; EC 1.14.99.9
127. O2 + Pregnenolone + AH2 <=> H2O + 21-Hydroxypregnenolone + A
  Pregnenolone,hydrogen-donor:oxygen oxidoreductase (21-hydroxylating), rxn06483; EC 1.14.99.10
128. O2 + H+ + Cholesterol + 2 Reduced adrenodoxin <=> H2O + 20alpha-Hydroxycholesterol + 2 Oxidized adrenodoxin
  Cholesterol:oxygen oxidoreductase (side-chain-cleaving), rxn11557; EC 1.14.15.6
129. O2 + 2 H+ + 20alpha-Hydroxycholesterol + 2 Reduced adrenodoxin <=> H2O + 20alpha,22beta-Dihydroxycholesterol + 2 Oxidized adrenodoxin
  20alpha-Hydroxycholesterol:oxygen oxidoreductase (side-chain-cleaving), rxn11627; EC 1.14.15.6
130. O2 + 2 H+ + 20alpha,22beta-Dihydroxycholesterol + 2 Reduced adrenodoxin <=> 2 H2O + Pregnenolone + Isohexanal + 2 Oxidized adrenodoxin
  20alpha,22beta-Dihydroxycholesterol,ferredoxin:oxygen oxidoreductase (side-chain-cleaving), rxn11583; EC 1.14.15.6
131. NADPH + O2 + H+ + Pregnenolone => H2O + NADP + 7alpha-Hydroxypregnenolone
  pregnenolone,NADPH:oxygen oxidoreductase (7alpha-hydroxylating), rxn14164; EC 1.14.13.100
132. O2 + H+ + Cholesterol + 2 Reduced adrenodoxin <=> H2O + 22beta-Hydroxycholesterol + 2 Oxidized adrenodoxin
  R02723, rxn11562; EC 1.14.15.6
133. O2 + 2 H+ + 22beta-Hydroxycholesterol + 2 Reduced adrenodoxin <=> H2O + 20alpha,22beta-Dihydroxycholesterol + 2 Oxidized adrenodoxin
  22beta-Hydroxycholesterol:oxygen oxidoreductase (side-chain-cleaving), rxn11628; EC 1.14.15.6
134. O2 + 2 H+ + 17alpha-Hydroxyprogesterone + Reducedferredoxin <=> H2O + 21-Deoxycortisol + Oxidizedferredoxin
  steroid,reduced-adrenal-ferredoxin:oxygen oxidoreductase (11-hydroxylating), rxn11982; EC 1.14.15.4
135. O2 + 19-Hydroxyandrostenedione + Reduced flavoprotein <=> 2 H2O + 19-Oxoandrostendione + Oxidized flavoprotein
  19-hydroxyandrostenedione,reduced-flavoprotein:oxygen 19-oxidoreductase, rxn12000; EC 1.14.14.1
136. O2 + 17alpha-Hydroxyprogesterone + AH2 <=> H2O + Acetate + Androstenedione + A
  17alpha-hydroxyprogesterone,hydrogen-donor:oxygen oxidoreductase (side-chain-cleaving, acetate-formig), rxn12161; EC 1.14.99.9
137. 3-phosphoadenylylsulfate + Cholesterol <=> Adenosine 3-5-bisphosphate + H+ + Cholesterol sulfate
  3'-phosphoadenylyl-sulfate:cholesterol sulfotransferase, rxn14026; EC 2.8.2.14, 2.8.2.2
138. H2O + Cholesterol sulfate => Sulfate + H+ + Cholesterol
  Cholesterol-sulfate sulfohydrolase, rxn14180; EC 3.1.6.2
139. NADPH + H+ + Androstanolone <=> NADP + Androstan-3alpha,17beta-diol
  Androstan-3alpha,17beta-diol:NADP+ oxidoreductase, rxn14041; EC 1.1.1.50; dG'0 -2.2 +/- 0.4 kcal/mol (eQuilibrator)
140. 3-phosphoadenylylsulfate + Pregnenolone <=> Adenosine 3-5-bisphosphate + H+ + Pregnenolone sulfate
  3'-phosphoadenylyl-sulfate:pregnenolone sulfotransferase, rxn14214; EC 2.8.2.14, 2.8.2.2
141. H2O + Pregnenolone sulfate => Sulfate + H+ + Pregnenolone
  Pregnenolone-sulfate sulfohydrolase, rxn14238; EC 3.1.6.2
142. NADPH + H+ + Testosterone <=> NADP + Androstanolone
  testosterone reductase, rxn26973; EC 1.3.99.5